MNXR168888: reaction in the MetaNetX namespace

Reaction: 1,2-dihexadecanoyl-sn-glycero-3-phosphocholine [side 1] = 1,2-dihexadecanoyl-sn-glycero-3-phosphocholine [side 2]
Mass and charge balanced. Transport between compartments.

The same reaction in each source database:
- Rhea 46488: 1,2-dihexadecanoyl-sn-glycero-3-phosphocholine(in) = 1,2-dihexadecanoyl-sn-glycero-3-phosphocholine(out)
